Reaction: mRNA <-> pool (SABIO-RK)

Mus musculus: enzyme. Source: Control mechanism of JAK/STAT signal transduction pathway (PMID 12527385).
  - mRNA => pool; tissue liver; unimolecular rate constant 0.0005 s^-1